NetworkPainter enables researchers to quickly draw publication quality signaling diagrams
NetworkPainter: dynamic intracellular pathway animation in Cytobank. Jonathan R Karr, et al. BMC Bioinformatics. 2015;16:172. PMC4491883, F1

NetworkPainter enables researchers to quickly draw publication quality signaling diagrams. PBMC immune signaling diagram created with NetworkPainter. Diagram adapted from Bodenmiller et al., 2012 Figure S6 []. Observed and unobserved signaling nodes are colored dark and light red, respectively; extracellular receptors are colored green.

Possible Homo sapiens genes, matched automatically to the figure's text: BCR, BTK, ZAP70, SYK, BLNK, MTOR
